Relations of Homo sapiens SLC17A3 in HumanCyc, through Pathway Commons
Pathway Commons derived these pairs by rule from the database's reactions. Any PMIDs belong to those reactions, and may not test the pair.

SLC17A3 catalyses a step that follows the step catalysed by ATP1A1 [PMID 8815811, 8833915, 9159180, 10456317, 12750889, 12759754 and 1 more]; ATP1A2 [PMID 8815811, 8833915, 9159180, 10456317, 12750889, 12759754 and 1 more]; ATP1A3 [PMID 8815811, 8833915, 9159180, 10456317, 12750889, 12759754 and 1 more]; ATP1A4 [PMID 8815811, 8833915, 9159180, 10456317, 12750889, 12759754 and 1 more]; ATP1B1 [PMID 8815811, 8833915, 9159180, 10456317, 12750889, 12759754 and 1 more]; ATP1B2 [PMID 8815811, 8833915, 9159180, 10456317, 12750889, 12759754 and 1 more]; ATP1B3 [PMID 8815811, 8833915, 9159180, 10456317, 12750889, 12759754 and 1 more]; FXYD2; NKAIN1; NKAIN2; NKAIN3; NKAIN4; SLC24A2 [PMID 8815811, 9478004, 9856482, 10484410, 10662833, 11294880 and 8 more]; SLC24A3 [PMID 8815811, 9478004, 9856482, 10484410, 10662833, 11294880 and 8 more]; SLC24A4 [PMID 9478004, 9856482, 10662833, 11294880, 12379639, 15505377 and 2 more]; SLC24A5; SLC8A1 [PMID 1374913, 8021246, 12406570, 15505377, 20298697, 26421717]; SLC8A2 [PMID 1374913, 2484986, 8021246, 8815811, 12406570, 12750889 and 5 more].
SLC17A3 catalyses a step that precedes the step catalysed by ATP1A1 [PMID 8815811, 8833915, 9159180, 10456317, 12750889, 12759754 and 1 more]; ATP1A2 [PMID 8815811, 8833915, 9159180, 10456317, 12750889, 12759754 and 1 more]; ATP1A3 [PMID 8815811, 8833915, 9159180, 10456317, 12750889, 12759754 and 1 more]; ATP1A4 [PMID 8815811, 8833915, 9159180, 10456317, 12750889, 12759754 and 1 more]; ATP1B1 [PMID 8815811, 8833915, 9159180, 10456317, 12750889, 12759754 and 1 more]; ATP1B2 [PMID 8815811, 8833915, 9159180, 10456317, 12750889, 12759754 and 1 more]; ATP1B3 [PMID 8815811, 8833915, 9159180, 10456317, 12750889, 12759754 and 1 more]; FXYD2; NKAIN1; NKAIN2; NKAIN3; NKAIN4; SLC24A2 [PMID 8815811, 9478004, 10484410, 10662833, 11294880, 12379639 and 4 more]; SLC24A3 [PMID 8815811, 9478004, 10484410, 10662833, 11294880, 12379639 and 4 more]; SLC24A4; SLC24A5; SLC8A1; SLC8A2 [PMID 2484986, 8815811, 12406570, 12750889, 12759754, 12811560].
SLC17A3 controls transport of the chemical sodium(1+) [PMID 15505377].